Caption: Proposed PCB biosynthesis pathway in Galdieria sulphuraria. GsPEBA catalyzes the 2e− reduction of BV to 15,16‐DHBV. GsPEBB subsequently reduces 15,16‐DHBV to mostly 3(Z)‐PEB, with small traces of the 3(E) isomer. ‘P’ indicates the propionate side chains. BV reduction sites are highlighted in gray. 3(Z)‐PEB is the substrate for an isomerase acting on the C181=C182 double bond. Isomerization site is highlighted in red
Paper: Phycocyanobilin biosynthesis in Galdieria sulphuraria requires isomerization of phycoerythrobilin synthesized by bilin reductases. Federica Frascogna, et al. FEBS J. 2026 Jan 10;293(10). PMC13193486, F8
Pathway figure: Proposed PCB biosynthesis pathway in Galdieria sulphuraria
